trimeprazine tartrate
Homo sapiens, Comparative Toxicogenomics Database, MeSH C031242

Trimeprazine tartrate results in decreased activity of protein:
- KCNH2 (PMID 28551711)
